Fabp1 mouse PMID:30576225
GO-CAM causal activity model. Organism: Mus musculus.
Gene products: Fabp1

Steps, upstream to downstream:
1. activity of Fabp1 [PMID 30576225]
   is causally upstream of or within response to tetrachloromethane [PMID 30576225]

2. activity of Fabp1 [PMID 30576225]
   is causally upstream of or within step 3 (connective tissue replacement) [PMID 30576225]

3. connective tissue replacement
   part of: response to food [PMID 30576225]

4. activity of Fabp1 [PMID 30576225]
   is causally upstream of or within step 5 (retinol metabolic process) [PMID 30576225]

5. retinol metabolic process
   occurs in: hepatic stellate cell [PMID 30576225]

6. activity of Fabp1 [PMID 30576225]
   is causally upstream of or within liver development [PMID 30576225]

7. activity of Fabp1 [PMID 30576225]
   is causally upstream of or within step 8 (connective tissue replacement) [PMID 30576225]

8. connective tissue replacement
   part of: response to tetrachloromethane [PMID 30576225]